VSTM2B (Homo sapiens): relations recorded in Comparative Toxicogenomics Database

VSTM2B is affected by N-methyl-4-phenylpyridinium [PMID 24810058]; benzo[a]pyrene [PMID 27901495]; ivermectin [PMID 32959892]; lead(0) [PMID 28903495, 31636367]; perfluorooctane-1-sulfonic acid [PMID 25812627]; perfluorooctanoic acid [PMID 25812627].